Reaction class: C8x-C8y:*-C1y:C8y+N4x-C8y+N4x; N1a-N1x:*-C1y:C1b-C1x
KEGG reaction class RC01568 (atom-type changes at the reaction centre, the different atoms and the matched atoms)

Substrate-product pairs:
* Tryptamine / 3-alpha(S)-Strictosidine
* Tryptamine / Calligonine
* Tryptamine / Deoxytubulosine

Reactions:
* 3-alpha(S)-Strictosidine + H2O <=> Tryptamine + Secologanin (R03738)
* Protoemetine + Tryptamine <=> Deoxytubulosine (R05895)
* Tryptamine <=> Calligonine (R08483)

Pathways:
* Indole alkaloid biosynthesis (rn00901)
* Metabolic pathways (rn01100)
* Biosynthesis of secondary metabolites (rn01110)

Orthologs:
* strictosidine synthase [EC:3.5.99.13] (K01757)
